Reaction: (S)-4,5-dihydroxypentane-2,3-dione (MNXM1108056) + L-homocysteine (MNXM123) = S-(5-deoxy-D-ribos-5-yl)-L-homocysteine (MNXM1371358)
Mass and charge balanced.

The same reaction in each source database:
- KEGG: S-Ribosyl-L-homocysteine <=> (S)-4,5-Dihydroxypentane-2,3-dione + L-Homocysteine
- MetaCyc: S-ribosyl-L-homocysteine => L-homocysteine + autoinducer 2
- Rhea: S-(5-deoxy-D-ribos-5-yl)-L-homocysteine = (S)-4,5-dihydroxypentane-2,3-dione + L-homocysteine
- SABIO-RK: S-Ribosyl-L-homocysteine = Homocysteine + 4,5-Dihydroxy-2,3-pentanedione
- ModelSEED: S-Ribosylhomocysteine = Homocysteine + 4-5-dihydroxy-2-3-pentanedione
- ModelSEED: S-Ribosylhomocysteine = Homocysteine + N-(3-Oxododecanoyl)homoserine lactone

Names: S-(5-deoxy-D-ribos-5-yl)-L-homocysteine homocysteine-lyase [(4S)-4,5-dihydroxypentan-2,3-dione-forming]; S-ribosylhomocysteine lyase; LuxS; RIBOSYLHOMOCYSTEINASE-RXN.c; S-(5-deoxy-D-ribos-5-yl)-L-homocysteine L-homocysteine-lyase [(4S)-4,5-dihydroxypentan-2,3-dione-forming]; S-ribosylhomocysteinase; S-ribosylhomocysteine cleavage enzyme; S-ribosylhomocysteinecleavageenzyme; R01291; S-(5-deoxy-D-ribos-5-yl)-L-homocysteine homocysteine-lyase[(4S)-4,5-dihydroxypentan-2,3-dione-forming]
EC numbers: 4.4.1.21 (S-ribosylhomocysteine lyase)
Source identifiers: KEGG R01291, MetaCyc RIBOSYLHOMOCYSTEINASE-RXN, Rhea 17753, SABIO-RK 6873, ModelSEED rxn05958, ModelSEED rxn14169
MetaNetX MNXR146295
